MetaCyc pathway: superpathway of benzoxazinoid glucosides biosynthesis

21 reactions in ModelSEED biochemistry, ordered through shared intermediates.

1. rxn01682 | (1S,2R)-1-C-(indol-3-yl)glycerol 3-phosphate D-glyceraldehyde-3-phosphate-lyase | Indoleglycerol phosphate <=> Glyceraldehyde3-phosphate + indol | EC 4.1.2.8, 4.2.1.20; dG'0 4.6 +/- 0.0 kcal/mol (openTECR)
2. rxn05113 | indole,NADPH:oxygen oxidoreductase (2-hydroxylating) | NADPH + O2 + H+ + indol => H2O + NADP + Indolin-2-one | EC 1.14.13.137
3. rxn05130 | indolin-2-one,NADPH:oxygen oxidoreductase (3-hydroxylating) | NADPH + O2 + H+ + Indolin-2-one => H2O + NADP + Dioxindole | EC 1.14.13.138
4. rxn05131 | 3-hydroxyindolin-2-one,NADPH:oxygen oxidoreductase (2-hydroxy-2H-1,4-benzoxazin-3(4H)-one-forming) | NADPH + O2 + H+ + Dioxindole => H2O + NADP + HBOA | EC 1.14.13.139
5. rxn05132 | 2-hydroxy-2H-1,4-benzoxazin-3(4H)-one,NADPH:oxygen oxidoreductase (N-hydroxylating) | NADPH + O2 + H+ + HBOA => H2O + NADP + DIBOA | EC 1.14.13.140
6. rxn24225 | 2,4-dihydrozy-2H-1,4-benzoxazin-3(4H)-one 2-D-glucosyltransferase | DIBOA + UDP-GLUCOSE <=> UDP + H+ + (2R)-4-hydroxy-3-oxo-3,4-dihydro-2H-1,4-benzoxazin-2-yl beta-D-glucopyranoside | EC 2.4.1.202; dG'0 -2.1 +/- 0.5 kcal/mol (eQuilibrator)
7. rxn24194 | DIBOA-glucoside dioxygenase | O2 + 2-Oxoglutarate + (2R)-4-hydroxy-3-oxo-3,4-dihydro-2H-1,4-benzoxazin-2-yl beta-D-glucopyranoside => CO2 + Succinate + (2R)-4,7-dihydroxy-3-oxo-3,4-dihydro-2H-1,4-benzoxazin-2-yl beta-D-glucopyranoside | EC 1.14.11.59, 1.14.20.2
8. rxn24195 | 2,4,7-trihydroxy-1,4-benzoxazin-3-one-glucoside 7-O-methyltransferase | S-Adenosyl-L-methionine + (2R)-4,7-dihydroxy-3-oxo-3,4-dihydro-2H-1,4-benzoxazin-2-yl beta-D-glucopyranoside <=> S-Adenosyl-homocysteine + H+ + (2R)-4-hydroxy-7-methoxy-3-oxo-3,4-dihydro-2H-1,4-benzoxazin-2-yl beta-D-glucopyranoside | EC 2.1.1.241
9. rxn24186 | indole-2-monooxygenase | O2 + H+ + indol + NADH-P-OR-NOP <=> H2O + Indolin-2-one + NAD-P-OR-NOP | EC 1.14.13.137
10. rxn24188 | indolin-2-one monooxygenase | O2 + H+ + Indolin-2-one + NADH-P-OR-NOP <=> H2O + Dioxindole + NAD-P-OR-NOP | EC 1.14.13.138
11. rxn24190 | 3-hydroxyindolin-2-one monooxygenase (HBOA-forming) | O2 + H+ + Dioxindole + NADH-P-OR-NOP <=> H2O + HBOA + NAD-P-OR-NOP | EC 1.14.13.139
12. rxn24192 | 2-hydroxy-1,4-benzoxazin-3-one monooxygenase | O2 + H+ + HBOA + NADH-P-OR-NOP <=> H2O + DIBOA + NAD-P-OR-NOP | EC 1.14.13.140
13. rxn37276 | 2,4-dihydrozy-2H-1,4-benzoxazin-3(4H)-one 2-D-glucosyltransferase | UDP-glucose + DIBOA <=> UDP + H+ + (2R)-4-hydroxy-3-oxo-3,4-dihydro-2H-1,4-benzoxazin-2-yl beta-D-glucopyranoside | EC 2.4.1.202; dG'0 -1.4 +/- 0.6 kcal/mol (eQuilibrator)
14. rxn37271 | indole-2-monooxygenase | NADH + O2 + H+ + indol => H2O + NAD + Indolin-2-one | EC 1.14.13.137
15. rxn37272 | indolin-2-one monooxygenase | NADH + O2 + H+ + Indolin-2-one => H2O + NAD + Dioxindole | EC 1.14.13.138
16. rxn37273 | 3-hydroxyindolin-2-one monooxygenase (HBOA-forming) | NADH + O2 + H+ + Dioxindole => H2O + NAD + HBOA | EC 1.14.13.139
17. rxn37274 | 2-hydroxy-1,4-benzoxazin-3-one monooxygenase | NADH + O2 + H+ + HBOA => H2O + NAD + DIBOA | EC 1.14.13.140
18. rxn41995 | unnamed reaction | O2 + Indolin-2-one + Reduced flavin <=> H2O + H+ + Dioxindole + Flavin | EC 1.14.14.157
19. rxn45293 | unnamed reaction | O2 + Dioxindole + Reduced flavin <=> H2O + H+ + HBOA + Flavin | EC 1.14.14.109
20. rxn42737 | unnamed reaction | O2 + HBOA + Reduced flavin <=> H2O + H+ + DIBOA + Flavin | EC 1.14.14.110
21. rxn43876 | unnamed reaction | O2 + indol + Reduced flavin <=> H2O + H+ + Indolin-2-one + Flavin | EC 1.14.14.153

Classes: Secondary Metabolite Biosynthesis

Contains: DIBOA-glucoside biosynthesis; DIMBOA-glucoside biosynthesis